TRAV26-2 (Homo sapiens): relations recorded in Comparative Toxicogenomics Database

TRAV26-2 is affected by 17beta-estradiol [PMID 22217510]; norethisterone acetate [PMID 22217510]; sodium arsenite [PMID 29301061].